Glycine biosynthesis in Shewanella baltica (strain OS223)

Class: Amino-acid biosynthesis

Sub-pathway: glycine from L-serine
Step 1 of 1: Serine hydroxymethyltransferase, gene glyA (Sbal223_1209), UniProt B8E6W1, EC 2.1.2.1
  (6R)-5,10-methylene-5,6,7,8-tetrahydrofolate + glycine + H2O = (6S)-5,6,7,8-tetrahydrofolate + L-serine [RHEA:15481]
  Cofactors: pyridoxal 5'-phosphate
  Location: Cytoplasm
  Evidence for the pathway: by sequence model
